MNXR150763: S-adenosyl-L-methionine:3-methyl-1,2-didehydro-2,3-dihydrosqualene C-methyltransferase

Reaction: S-adenosyl-L-homocysteine (MNXM1102167) + H(+) (MNXM1) + 3,22-dimethyl-1,2,23,24-tetradehydro-2,3,22,23-tetrahydrosqualene (MNXM741684) = S-adenosyl-L-methionine (MNXM1363767) + 3-methyl-1,2-didehydro-2,3-dihydrosqualene (MNXM741673)
Mass and charge balanced.
Compounds:
- S-adenosyl-L-homocysteine (MNXM1102167; chebi:57856), C14H20N6O5S, charge 0, SMILES NC1=NC=NC2=C1N=CN2[C@@H]1O[C@H](CSCC[C@H]([NH3+])C(=O)[O-])[C@@H](O)[C@H]1O
- H(+) (MNXM1; mnx:PROTON), H, charge 1, SMILES [H+]
- 3,22-dimethyl-1,2,23,24-tetradehydro-2,3,22,23-tetrahydrosqualene (MNXM741684; chebi:70861), C32H54, charge 0, SMILES C=C(C)C(C)CC/C(C)=C/CC/C(C)=C/CC/C=C(\C)CC/C=C(\C)CCC(C)C(=C)C
- S-adenosyl-L-methionine (MNXM1363767; chebi:59789), C15H23N6O5S, charge 1, SMILES C[S+](CC[C@H]([NH3+])C(=O)[O-])C[C@H]1O[C@@H](N2C=NC3=C2N=CN=C3N)[C@H](O)[C@@H]1O
- 3-methyl-1,2-didehydro-2,3-dihydrosqualene (MNXM741673; chebi:70860), C31H52, charge 0, SMILES C=C(C)C(C)CC/C(C)=C/CC/C(C)=C/CC/C=C(\C)CC/C=C(\C)CCC=C(C)C
EC numbers: 2.1.1.262 (squalene methyltransferase)

The same reaction in each source database:
- KEGG R10168 (S-adenosyl-L-methionine:3-methyl-1,2-didehydro-2,3-dihydrosqualene C-methyltransferase): S-Adenosyl-L-methionine + 3-Methyl-1,2-didehydro-2,3-dihydrosqualene <=> S-Adenosyl-L-homocysteine + 3,22-Dimethyl-1,2,23,24-tetradehydro-2,3,22,23-tetrahydrosqualene
- Rhea 34651: 3-methyl-1,2-didehydro-2,3-dihydrosqualene + S-adenosyl-L-methionine = 3,22-dimethyl-1,2,23,24-tetradehydro-2,3,22,23-tetrahydrosqualene + S-adenosyl-L-homocysteine + H(+)
- ModelSEED rxn40056 (S-adenosyl-L-methionine:3-methyl-1,2-didehydro-2,3-dihydrosqualene C-methyltransferase): S-Adenosyl-L-methionine + 3-Methyl-1,2-didehydro-2,3-dihydrosqualene = S-Adenosyl-homocysteine + H+ + 3,22-Dimethyl-1,2,23,24-tetradehydro-2,3,22,23-tetrahydrosqualene
